(2S)-2-(hydroxyamino)butanedioic acid (cpd23842) in ModelSEED biochemistry

formula C4H5NO5, charge -2, mass 149.0; SMILES O=C([O-])C[C@H](NO)C(=O)[O-]; InChIKey YDBVAWZTOAZPTJ-REOHCLBHSA-L

Synonyms: (2S)-2-(hydroxyamino)butanedioate; N-hydroxy-L-aspartate; N-hydroxyaspartic acid; N-hydroxyaspartate; hydroxyaspartic acid

MetaCyc CPD-13364; ChEBI 180679

Formed in:
- NADPH + O2 + L-Aspartate => H2O + NADP + (2S)-2-(hydroxyamino)butanedioic acid (rxn56646)
Consumed in:
- NADPH + O2 + H+ + (2S)-2-(hydroxyamino)butanedioic acid => H2O + NADP + N,N-dihydroxy-L-aspartate (rxn56647)